Organism: Bacillus cereus (strain ATCC 10987 / NRS 248)

Sub-pathway: phosphatidylethanolamine from CDP-diacylglycerol
Step 2 of 2: Phosphatidylserine decarboxylase proenzyme, gene psd (BCE_4419), UniProt Q730J7, EC 4.1.1.65
  a 1,2-diacyl-sn-glycero-3-phospho-L-serine + H(+) = a 1,2-diacyl-sn-glycero-3-phosphoethanolamine + CO2 [RHEA:20828]
  Cofactors: pyruvate
  Location: Cell membrane; Peripheral membrane protein
  Evidence for the pathway: by sequence model

Pathway: phosphatidylethanolamine biosynthesis (phospholipid metabolism) in Bacillus cereus (strain ATCC 10987 / NRS 248).
